a [protein with EGF-like domain]-3-O-(beta-D-glucosyl)-L-serine (cpd45351) in ModelSEED biochemistry

formula C9H16NO7R2, charge 1; SMILES *[NH2+][C@@H](CO[C@@H]1O[C@H](CO)[C@@H](O)[C@H](O)[C@H]1O)C(*)=O

MetaCyc EGF-Prot-Glc-L-Serine

Formed in:
- UDP-glucose + apo-ACP <=> UDP + H+ + a [protein with EGF-like domain]-3-O-(beta-D-glucosyl)-L-serine (rxn59707)
Consumed in:
- UDP-xylose + a [protein with EGF-like domain]-3-O-(beta-D-glucosyl)-L-serine <=> UDP + H+ + Xyl-Glc-EGF-like-domain (rxn58220)